EC 3.5.1.23: ceramidase

Other names: acylsphingosine deacylase
Class: Hydrolases (EC 3.-.-.-) > Acting on carbon-nitrogen bonds, other than peptide bonds (EC 3.5.-.-) > In linear amides (EC 3.5.1.-)
Reaction catalysed:
- an N-acylsphing-4-enine + H2O = sphing-4-enine + a fatty acid
Rhea reactions: an N-acylsphing-4-enine + H2O = sphing-4-enine + a fatty acid (RHEA:20856)
Cofactors recorded on its proteins: Zn(2+) (15), Mg(2+) (2)
Pathways recorded on its proteins:
- Lipid metabolism; sphingolipid metabolism (21)
- Lipid metabolism; fatty acid metabolism (5)
- Lipid metabolism (1)

Swiss-Prot proteins (39 in 20 organisms):
- Arabidopsis thaliana (Mouse-ear cress): NCER1 (F4HQM3), NCER2 (Q304B9), NCER3 (F4KHQ8), TOD1 (Q6DBD7)
- Balaenoptera acutorostrata scammoni (North Pacific minke whale) (Balaenoptera davidsoni): ASAH1 (A0A383ZFX3)
- Bos taurus (Bovine): ASAH1 (Q17QB3)
- Caenorhabditis briggsae: CBG18997 (Q60WT2)
- Caenorhabditis elegans: W02F12.2 (O45145), asah-1 (O45686), asah-2 (Q09551)
- Cavia porcellus (Guinea pig): NAAA (H0VCJ6)
- Danio rerio (Zebrafish) (Brachydanio rerio): acer1 (Q568I2), asah2 (Q5W7F1)
- Dictyostelium discoideum (Social amoeba): dcd2A (Q54BK2), dcd2B (Q55G11)
- Drosophila melanogaster (Fruit fly): CDase (Q9VA70)
- Drosophila pseudoobscura pseudoobscura (Fruit fly): CDase (Q29C43)
- Heterocephalus glaber (Naked mole rat): ASAH1 (A0A0P6JG37)
- Homo sapiens (Human): ACER1 (Q8TDN7), ACER2 (Q5QJU3), ACER3 (Q9NUN7), ASAH1 (Q13510), ASAH2 (Q9NR71), NAAA (Q02083)
- Macaca fascicularis (Crab-eating macaque) (Cynomolgus monkey): ASAH1 (Q60HH4)
- Mus musculus (Mouse): Acer1 (Q8R4X1), Acer2 (Q8VD53), Acer3 (Q9D099), Asah1 (Q9WV54), Asah2 (Q9JHE3), Naaa (Q9D7V9)
- Mycobacterium tuberculosis (strain ATCC 25618 / H37Rv): Rv0669c (O06769)
- Oryctolagus cuniculus (Rabbit): NAAA (G1T7U7)
- Oryza sativa subsp. japonica (Rice): Os01g0624000 (Q0JL46)
- Pan troglodytes (Chimpanzee): ASAH1 (A5A6P2)
- Pseudomonas aeruginosa (strain ATCC 15692 / DSM 22644 / CIP 104116 / JCM 14847 / LMG 12228 / 1C / PRS 101 / PAO1): PA0845 (Q9I596)
- Rattus norvegicus (Rat): Asah1 (Q6P7S1), Asah2 (Q91XT9), Naaa (Q5KTC7)
